Organism: Pseudomonas syringae pv. syringae (strain B728a)

Member: Phosphate acyltransferase, gene plsX (Psyr_1645), UniProt Q4ZVX9, EC 2.3.1.274
  a fatty acyl-[ACP] + phosphate = an acyl phosphate + holo-[ACP] [RHEA:42292]
  Location: Cytoplasm
  Evidence for the pathway: by sequence model
Member: Glycerol-3-phosphate acyltransferase, gene plsY (Psyr_4637), UniProt Q4ZMF5, EC 2.3.1.275
  an acyl phosphate + sn-glycerol 3-phosphate = a 1-acyl-sn-glycero-3-phosphate + phosphate [RHEA:34075]
  Location: Cell inner membrane; Multi-pass membrane protein
  Function: Catalyzes the transfer of an acyl group from acyl-phosphate (acyl-PO(4)) to glycerol-3-phosphate (G3P) to form lysophosphatidic acid (LPA). This enzyme utilizes acyl-phosphate as fatty acyl donor, but not acyl-CoA or acyl-ACP.
  Evidence for the pathway: by sequence model

Pathway: phospholipid metabolism (lipid metabolism) in Pseudomonas syringae pv. syringae (strain B728a).
